Carbonate Biomineralization (SEED subsystem)

Functional roles, each with the reactions it catalyses.

Long-chain-fatty-acid--CoA ligase (EC 6.2.1.3)
  ATP + CoA + Palmitate <=> PPi + AMP + Palmitoyl-CoA (rxn00947)
  ATP + CoA + Acetoacetate <=> PPi + AMP + Acetoacetyl-CoA (rxn00988)
  ATP + CoA + H+ + fa1 <=> PPi + AMP + fa1coa (rxn05247)
  ATP + CoA + H+ + fa4 <=> PPi + AMP + fa4coa (rxn05248)
  ATP + CoA + H+ + fa3 <=> PPi + AMP + fa3coa (rxn05249)
  ATP + CoA + H+ + fa6 <=> PPi + AMP + fa6coa (rxn05250)
  ATP + CoA + H+ + fa12 <=> PPi + AMP + fa12coa (rxn05251)
  ATP + CoA + H+ + fa11 <=> PPi + AMP + fa11coa (rxn05252)
  ATP + CoA + Myristic acid <=> PPi + AMP + Myristoyl-CoA (rxn05736)
  ATP + CoA + H+ + octadecenoate <=> PPi + AMP + Octadecenoyl-CoA (rxn09448)
  ATP + CoA + ocdca <=> PPi + AMP + strcoa (rxn09449)
  ATP + CoA + H+ + hexadecenoate <=> PPi + AMP + Hexadecenoyl-CoA (rxn09450)
Enoyl-CoA hydratase (EC 4.2.1.17)
  (S)-3-Hydroxybutyryl-CoA <=> H2O + Crotonyl-CoA (rxn02167)
  3-Hydroxypropanoyl-CoA <=> H2O + Acrylyl-CoA (rxn02181)
  (S)-3-Hydroxydodecanoyl-CoA <=> H2O + (2E)-Dodecenoyl-CoA (rxn02911)
  2-methyl-3-hydroxy-butyryl-CoA <=> H2O + Tiglyl-CoA (rxn02934)
  H2O + Methacrylyl-CoA <=> (S)-3-Hydroxyisobutyryl-CoA (rxn02949)
  (S)-3-Hydroxyhexadecanoyl-CoA <=> H2O + (2E)-Hexadecenoyl-CoA (rxn03240)
  (S)-3-Hydroxytetradecanoyl-CoA <=> H2O + (2E)-Tetradecenoyl-CoA (rxn03241)
  (S)-Hydroxydecanoyl-CoA <=> H2O + (2E)-Decenoyl-CoA (rxn03245)
  (S)-Hydroxyoctanoyl-CoA <=> H2O + (2E)-Octenoyl-CoA (rxn03247)

Class: Miscellaneous